Organism: Pseudomonas savastanoi pv. phaseolicola (strain 1448A / Race 6) (Pseudomonas syringae pv. phaseolicola (strain 1448A / Race 6))

Sub-pathway: pyridoxal 5'-phosphate from pyridoxal
Step 1 of 1: Pyridoxal kinase PdxY, gene pdxY (PSPPH_5152), UniProt Q48BL6, EC 2.7.1.35
  pyridoxal + ATP = pyridoxal 5'-phosphate + ADP + H(+) [RHEA:10224]
  Cofactors: Mg(2+)
  Function: Pyridoxal kinase involved in the salvage pathway of pyridoxal 5'-phosphate (PLP). Catalyzes the phosphorylation of pyridoxal to PLP.
  Evidence for the pathway: by sequence model

Sub-pathway: pyridoxal 5'-phosphate from pyridoxamine 5'-phosphate
Step 1 of 1: Pyridoxine/pyridoxamine 5'-phosphate oxidase, gene pdxH (PSPPH_1409), UniProt Q48LQ7, EC 1.4.3.5
  pyridoxamine 5'-phosphate + O2 + H2O = pyridoxal 5'-phosphate + H2O2 + NH4(+) [RHEA:15817]
  pyridoxine 5'-phosphate + O2 = pyridoxal 5'-phosphate + H2O2 [RHEA:15149]
  Cofactors: FMN
  Function: Catalyzes the oxidation of either pyridoxine 5'-phosphate (PNP) or pyridoxamine 5'-phosphate (PMP) into pyridoxal 5'-phosphate (PLP).
  Evidence for the pathway: by sequence model

Sub-pathway: pyridoxal 5'-phosphate from pyridoxine 5'-phosphate
Step 1 of 1: Pyridoxine/pyridoxamine 5'-phosphate oxidase, gene pdxH (PSPPH_1409), UniProt Q48LQ7, EC 1.4.3.5
  pyridoxamine 5'-phosphate + O2 + H2O = pyridoxal 5'-phosphate + H2O2 + NH4(+) [RHEA:15817]
  pyridoxine 5'-phosphate + O2 = pyridoxal 5'-phosphate + H2O2 [RHEA:15149]
  Cofactors: FMN
  Evidence for the pathway: by sequence model

Pathway: pyridoxal 5'-phosphate salvage (cofactor metabolism) in Pseudomonas savastanoi pv. phaseolicola (strain 1448A / Race 6) (Pseudomonas syringae pv. phaseolicola (strain 1448A / Race 6)).
